GMP biosynthesis in Mycobacterium leprae (strain TN)

Class: Purine metabolism

Sub-pathway: GMP from XMP (L-Gln route)
Step 1 of 1: GMP synthase [glutamine-hydrolyzing], gene guaA (ML0395), UniProt P46810, EC 6.3.5.2
  XMP + L-glutamine + ATP + H2O = GMP + L-glutamate + AMP + diphosphate + 2 H(+) [RHEA:11680]
  Function: Catalyzes the synthesis of GMP from XMP.
